Organism: Methanosarcina acetivorans (strain ATCC 35395 / DSM 2834 / JCM 12185 / C2A)

Member: GTP-dependent dephospho-CoA kinase, gene MA_3694, UniProt Q8TJT3, EC 2.7.1.237
  3'-dephospho-CoA + GTP = GDP + CoA + H(+) [RHEA:61156]
  Function: Catalyzes the GTP-dependent phosphorylation of the 3'-hydroxyl group of dephosphocoenzyme A to form coenzyme A (CoA).
  Evidence for the pathway: by sequence model
Member: Phosphopantetheine adenylyltransferase, gene coaD (MA_3546), UniProt Q8TK70, EC 2.7.7.3
  (R)-4'-phosphopantetheine + ATP + H(+) = 3'-dephospho-CoA + diphosphate [RHEA:19801]
  Location: Cytoplasm
  Function: Reversibly transfers an adenylyl group from ATP to 4'-phosphopantetheine, yielding dephospho-CoA (dPCoA) and pyrophosphate.
  Evidence for the pathway: by sequence model
Member: Probable L-tyrosine/L-aspartate decarboxylase, gene mfnA (MA_0006), UniProt Q8TUQ9, EC 4.1.1.11, 4.1.1.25
  L-tyrosine + H(+) = tyramine + CO2 [RHEA:14345]
  L-aspartate + H(+) = beta-alanine + CO2 [RHEA:19497]
  Cofactors: pyridoxal 5'-phosphate
  Function: Catalyzes the decarboxylation of L-tyrosine to produce tyramine for methanofuran biosynthesis. Can also catalyze the decarboxylation of L-aspartate to produce beta-alanine for coenzyme A (CoA) biosynthesis.
  Evidence for the pathway: by sequence model

Pathway: coenzyme A biosynthesis (cofactor biosynthesis) in Methanosarcina acetivorans (strain ATCC 35395 / DSM 2834 / JCM 12185 / C2A).
